A drug

Properties:
Component: Amivantamab, Hyaluronidase (human recombinant)

Efficacy:
Antineoplastic

Targets:
EGFR* [HSA_VAR:1956v2]
MET

Pathways of the targets:
MAPK signaling pathway (hsa04010)
Ras signaling pathway (hsa04014)
Rap1 signaling pathway (hsa04015)
PI3K-Akt signaling pathway (hsa04151)
Focal adhesion (hsa04510)
Adherens junction (hsa04520)
Pathways in cancer (hsa05200)
Non-small cell lung cancer (hsa05223)

Class:
Antineoplastic
DG01918  Tyrosine kinase inhibitor
DG01917  Receptor tyrosine kinase inhibitor
DG03162  EGFR inhibitor

The drug described above: Amivantamab (genetical recombination) and vorhyaluronidase alfa (genetical recombination)
KEGG drug D13229
Also called: Rybrofaz (TN)

Classification:
Anatomical Therapeutic Chemical (ATC) classification > L ANTINEOPLASTIC AND IMMUNOMODULATING AGENTS > L01 ANTINEOPLASTIC AGENTS > L01F MONOCLONAL ANTIBODIES AND ANTIBODY DRUG CONJUGATES > L01FX Other monoclonal antibodies and antibody drug conjugates > L01FX18 Amivantamab
Therapeutic category of drugs in Japan > 4  Agents affecting cellular function > 42  Antineoplastics > 429  Miscellaneous > 4291  Other Antitumors
Drug groups > Antineoplastic > DG01918  Tyrosine kinase inhibitor > DG01917  Receptor tyrosine kinase inhibitor > DG03162  EGFR inhibitor
Target-based classification of drugs > Protein kinases > Receptor tyrosine kinases (RTK) > EGFR family > EGFR* [HSA_VAR:1956v2]
Target-based classification of drugs > Protein kinases > Receptor tyrosine kinases (RTK) > MET family > MET
New drug approvals in Japan [br08318.html] > Drugs with new active ingredients
Pharmacogenomic biomarkers [br08341.html] > Somatic variations in targeted cancer therapies

Comment:
Therapeutic category: 4291
ATC code: L01FX18
Product: D13229<JP/US>

Cross-references:
PubChem: 523033180
